Talazoparib (USAN/INN)
KEGG drug D10732

[Properties]
- Formula: C19H14F2N6O
- Exact mass: 380.1197
- Mol weight: 380.35

[Efficacy]
- Antineoplastic, PARP inhibitor

[Targets]
- PARP1
- PARP2

[Pathways of the targets]
- Base excision repair (hsa03410)
- Apoptosis (hsa04210)
- Necroptosis (hsa04217)

[Class]
- Antineoplastic
- DG02942  PARP inhibitor

[Classification]
- Anatomical Therapeutic Chemical (ATC) classification > L ANTINEOPLASTIC AND IMMUNOMODULATING AGENTS > L01 ANTINEOPLASTIC AGENTS > L01X OTHER ANTINEOPLASTIC AGENTS > L01XK Poly (ADP-ribose) polymerase (PARP) inhibitors > L01XK04 Talazoparib
- Drug groups > Antineoplastic > DG02942  PARP inhibitor > DG01865  Talazoparib
- Target-based classification of drugs > Enzymes > Transferases (EC2) > Pentosyltransferases > PARP1
- Target-based classification of drugs > Enzymes > Transferases (EC2) > Pentosyltransferases > PARP2

[Comment]
- Treatment of solid tumors and hematological malignancies
- ATC code: L01XK04
- Chemical structure group: DG01865
- Product (DG01865): D10733<JP/US>

[Cross-references]
- CAS: 1207456-01-6
- PubChem: 254741693
- PDB-CCD: 2YQ[PDBj]
